# alpha-Neoendorphin
KEGG compound C16039

## Properties
Sequence: Tyr Gly Gly Phe Leu Arg Lys Tyr Pro Lys
Type: Peptide
Organism: Homo sapiens

## Pathways
Neuroactive ligand signaling (map04082)

## Networks
Neuroactive ligand signaling (nt06544)

## Classification
Bioactive peptides > Neuropeptides > Endogenous opioid peptide

## Cross-references
PubChem: 47205349
NIKKAJI: J328.506E
